Source: MetaCyc pathway diagram

Processes:
1. vanillin + H2O + NAD+ => NADH + 2 H+ + vanillate
   catalysed by: DesV; LigV; BzaA; Vdh
2. vanillate + a tetrahydrofolate => protocatechuate + a 5-methyltetrahydrofolate
   catalysed by: LigM
3. O2 + protocatechuate => HCMS + H+
   catalysed by: protocatechuate 4,5-dioxygenase (LigA, LigB); PMD (protocatechuate 4,5-dioxygenase α subunit, protocatechuate 4,5-dioxygenase β subunit) (needs or is activated by Fe2+) (inhibited by Co2+, Mn2+, Ni2+)
4. HCMS => 2-hydroxy-4-carboxymuconate semialdehyde hemiacetal
5. NADP+ + 2-hydroxy-4-carboxymuconate semialdehyde hemiacetal => H+ + 2-pyrone-4,6-dicarboxylate + NADPH
   catalysed by: LigC (inhibited by 5,5'-dithio-bis-2-nitrobenzoate, p-chloromercuribenzoate, Hg2+); ProD (inhibited by iodoacetate, p-chloromercuribenzoate, N-ethylmaleimide, Hg2+)
6. 2-pyrone-4,6-dicarboxylate + H2O <=> H+ + (1E)-4-oxobut-1-ene-1,2,4-tricarboxylate
   catalysed by: PmdD (inhibited by Zn2+, Cu2+, Co2+, Mn2+); ProL (inhibited by Hg2+, p-chloromercuribenzoate, Mn2+, Zn2+, Cu2+, Co2+); LigI (inhibited by Zn2+, N-ethylmaleimide, 5,5'-dithio-bis-2-nitrobenzoate); 2-pyrone-4,6-dicarboxylate hydrolase
7. (1E)-4-oxobut-1-ene-1,2,4-tricarboxylate => (1E,3E)-4-hydroxybuta-1,3-diene-1,2,4-tricarboxylate
   catalysed by: GalD
8. (1E,3E)-4-hydroxybuta-1,3-diene-1,2,4-tricarboxylate + H2O <=> 2-hydroxy-4-oxobutane-1,2,4-tricarboxylate
   catalysed by: PmdE; GalB; ProH (inhibited by p-chloromercuribenzoate, copper sulfate, Zn2+, Hg2+); LigJ (needs or is activated by cys) (inhibited by Hg2+)
9. 2-hydroxy-4-oxobutane-1,2,4-tricarboxylate <=> pyruvate + oxaloacetate
   catalysed by: LigK (needs or is activated by Mg2+) (inhibited by N-ethylmaleimide, oxaloacetate, Hg2+); GalC (needs or is activated by Mg2+, Mn2+) (inhibited by oxaloacetate); ProA (needs or is activated by Mg2+) (inhibited by p-chloromercuribenzoate, Hg2+, oxaloacetate); PmdF
10. H+ + oxaloacetate => CO2 + pyruvate
   catalysed by: LigK; ProA; Eda; MaeE; NAD+-dependent malic enzyme, mitochondrial

The pathway described above is: superpathway of vanillin and vanillate degradation

Identifier: PWY-6338
